# Aldehyde dehydrogenase (NAD+) (Aldehyde dehydrogenase, aldh3a1, UniProt X1WBM4)

Organism: not recorded

## Reactions catalysed
Imidazole-4-acetaldehyde + NAD + Water => Imidazoleacetic acid + NADH + Hydrogen Ion